Organism: Yersinia pestis KIM
Source: RegPrecise 3
Regulator type: Transcription factor
Regulation mode: repressor
Size: 6 genes in 1 operons
Method: comparative genomics reconstruction; positions are relative to the first gene's start codon

Regulated operons:
- lsrA-lsrC-lsrD-lsrB-lsrF-lsrG. Site: GAACACTTTTAAATTAAAAATATTTTTGTTC at 2 (score 6.6). Genes: lsrA (y3769): Autoinducer 2 (AI-2) ABC transport system, fused AI2 transporter subunits and ATP-binding component; lsrC (y3770): Autoinducer 2 (AI-2) ABC transport system, membrane channel protein LsrC; lsrD (y3771): Autoinducer 2 (AI-2) ABC transport system, membrane channel protein LsrD; lsrB (y3772): Autoinducer 2 (AI-2) ABC transport system, periplasmic AI-2 binding protein LsrB; lsrF (y3773): Autoinducer 2 (AI-2) aldolase LsrF (EC 4.2.1.-); lsrG (y3774): Autoinducer 2 (AI-2) modifying protein LsrG.

Regulon: LsrR regulon
Biological process: Quorum sensing; Biofilm formation
Effector: 4,5-dihydroxypentan-2,3-dione
Regulator family: SorC
Regulator locus tag: y3765
Regulog: LsrR - Enterobacteriales
